A human signalling or metabolic network element (an asterisk marks a variant)

[Definition]
(MBL2+MASP1/2) -> (C2+C4) -> C3 -> (VSIG4,CR1,CR2,CR3,CR4,(C5+C6+C7+C8+C9))

[Steps]
(1) (MBL2+MASP1/2) (MBL2+(MASP1, MASP2)) activates (C2+C4) (C2+(C4A, C4B)).
(2) (C2+C4) activates C3.
(3) C3 activates (VSIG4,CR1,CR2,CR3,CR4,(C5+C6+C7+C8+C9)) (VSIG4, CR1, CR2, (ITGAM+ITGB2), (ITGAX+ITGB2), (C5+C6+C7+(C8A, C8B, C8G)+C9)).

[Genes]
* MBL2; mannose binding lectin 2 (GeneID 4153)
* MASP1; mannan binding lectin serine peptidase 1 (GeneID 5648)
* MASP2; mannan binding lectin serine peptidase 2 (GeneID 10747)
* C2; complement C2 (GeneID 717)
* C4A; complement C4A (Rodgers blood group) (GeneID 720)
* C4B; complement C4B (Chido blood group) (GeneID 721)
* C3; complement C3 (GeneID 718)
* VSIG4; V-set and immunoglobulin domain containing 4 (GeneID 11326)
* CR1; complement C3b/C4b receptor 1 (Knops blood group) (GeneID 1378)
* CR2; complement C3d receptor 2 (GeneID 1380)
* ITGAM; integrin subunit alpha M (GeneID 3684)
* ITGB2; integrin subunit beta 2 (GeneID 3689)
* ITGAX; integrin subunit alpha X (GeneID 3687)
* C5; complement C5 (GeneID 727)
* C6; complement C6 (GeneID 729)
* C7; complement C7 (GeneID 730)
* C8A; complement C8 alpha chain (GeneID 731)
* C8B; complement C8 beta chain (GeneID 732)
* C8G; complement C8 gamma chain (GeneID 733)
* C9; complement C9 (GeneID 735)

Name of this network: Lectin pathway of complement activation
KEGG network element N01311, Homo sapiens
Type: Reference

[Network maps]
* Complement activation (viruses) (nt06136)
* Severe acute respiratory syndrome coronavirus 2 (SARS-CoV-2) (nt06171)

[Pathways]
* Complement and coagulation cascades (hsa04610)

[References]
* Ricklin D and Lambris JD. Complement in immune and inflammatory disorders: pathophysiological mechanisms. J Immunol 190:3831-8 (2013) doi:10.4049/jimmunol.1203487
* Bohlson SS et al. Complement, c1q, and c1q-related molecules regulate macrophage polarization. Front Immunol 5:402 (2014) doi:10.3389/fimmu.2014.00402
